Organism: Plasmodium falciparum 3D7
Source: Malaria Parasite Metabolic Pathways (MPMP)

Roles in the map and the genes that fill them:
- Prp19: PF3D7_0308600 (pre-mRNA-processing factor 19, putative)
- Prp8: PF3D7_0405400 (pre-mRNA-processing-splicing factor 8, putative)
- SKIP: PF3D7_0218700 (pre-mRNA-processing protein 45, putative)
- U1: PF3D7_0218500 (small nuclear ribonucleoprotein Sm D2, putative); PF3D7_0812700 (U1 small nuclear ribonucleoprotein c, putative); PF3D7_0822300 (small nuclear ribonucleoprotein G, putative); PF3D7_0935000 (U2 small nuclear ribonucleoprotein B'', putative); PF3D7_1126900 (small nuclear ribonucleoprotein F, putative); PF3D7_1243100 (zinc finger protein, putative); PF3D7_1306900 (U1 small nuclear ribonucleoprotein A, putative); PF3D7_1367100 (U1 small nuclear ribonucleoprotein 70 kda homolog, putative); PF3D7_1402400 (zinc finger protein, putative)
- U2: PF3D7_0319500 (RNA-binding protein, putative); PF3D7_0728900 (RNA-binding protein, putative); PF3D7_0935000 (U2 small nuclear ribonucleoprotein B'', putative); PF3D7_1369700 (U2 small nuclear ribonucleoprotein A', putative)
- U4/U6: PF3D7_0520300 (U6 snRNA-associated Sm-like protein LSm2, putative); PF3D7_0818000 (U4/U6.U5 small nuclear ribonucleoprotein, putative); PF3D7_1309300 (U4/U6 small nuclear ribonucleoprotein PRP3, putative); PF3D7_1343900 (U4/U6 small nuclear ribonucleoprotein PRP4, putative)
- U5: PF3D7_0822800 (U5 small nuclear ribonucleoprotein 40 kda protein, putative); PF3D7_1003800 (U5 small nuclear ribonucleoprotein component, putative); PF3D7_1110200 (pre-mRNA-processing factor 6, putative)

The pathway described above is: Assembly and recycling of spliceosome components with respect to Prp8

Category: Genetic Information Processing > Transcription- Biogenesis of RNA
